TBC1D32 (chromosome 6 open reading frame 170)
Signalling relations curated in SPIKE. Organism: Homo sapiens.

Upstream: IRF1 activates (+) TBC1D32 by transcription regulation [Frontini 2009, PMID 19129219]